VPS30 (SGD:S000006041)
GO-CAM causal activity model. Organism: Saccharomyces cerevisiae S288C.

Annotated activities:
- VPS30 acts in pexophagy [mutant phenotype: PMID 21121900]
- VPS30 acts in macroautophagy [mutant phenotype: PMID 11157979]
- VPS30 acts in macroautophagy (part of cellular response to potassium ion starvation) [mutant phenotype: PMID 32788210]
- VPS30 acts in phosphatidylinositol biosynthetic process [mutant phenotype: PMID 12244127]
- VPS30 has no recorded molecular function [no data found: GO_REF:0000015]
- VPS30 acts in retrograde transport, endosome to Golgi [genetic interaction: PMID 12244127]
- VPS30 acts in piecemeal microautophagy of the nucleus [mutant phenotype: PMID 18701704]
- VPS30 acts in autophagy [mutant phenotype: PMID 22437838]
- VPS30 acts in late endosome to vacuole transport [mutant phenotype: PMID 11157979]
- VPS30 acts in cytoplasm to vacuole targeting by the Cvt pathway [mutant phenotype: PMID 9105038]
Other statements:
- VPS30 (located in cytoplasm) [direct assay: PMID 9105038]
- VPS30 (located in cytosol) [high throughput direct assay: PMID 26928762]
- VPS30 (located in fungal-type vacuole membrane) [high throughput direct assay: PMID 19001347]
- VPS30 (located in vacuole-isolation membrane contact site) [direct assay: PMID 23549786]
- VPS30 (part of phosphatidylinositol 3-kinase complex, class III, type I) [direct assay: PMID 11157979]
- VPS30 (part of phosphatidylinositol 3-kinase complex, class III, type II) [direct assay: PMID 11157979]